A mathematical model (Mammalia)

Compartments: metallothionein; liver ; kidney ; feces ; urine ; gut ; lung ; blood plasma ; red blood cells ; Rest of the body 

Species
- amount of chemical in gut: symbol AGut; in gut; initial 0
- amount of chemical in liver: symbol ALiver; in liver; initial 0
- amount of chemical in kidney: symbol AKidney; in kidney; initial 0
- Amount in lungs: symbol ALung; in lung; initial 0
- Amount in urine: symbol AUrine; in urine; initial 0
- Amount in feces: symbol AFeces; in feces; initial 0
- amount of chemical in plasma: symbol APlasma; in blood plasma; initial 0
- Amount in red blood cells: symbol ARBC; in red blood cells; initial 0
- Amount in metallothionein: symbol AMetallothionein; in metallothionein; initial 0
- Rest of the body: symbol AOthers; in Rest of the body; initial 0

Reactions
1. _J0: amount of chemical in gut <=> amount of chemical in plasma
   rate = Gut_Plasma
2. _J1: amount of chemical in gut <=> Amount in metallothionein
   rate = AGut * Ka * Fabs - Gut_Plasma
3. _J2: amount of chemical in gut <=> Amount in feces
   rate = AGut * Ka * (1 - Fabs)
4. _J3: Amount in lungs <=> amount of chemical in plasma
   rate = Lung_Plasma
5. _J4: Amount in lungs <=> Amount in metallothionein
   rate = ALung * K_Inhalation_Uptake - Lung_Plasma
6. _J5: Amount in lungs <=> amount of chemical in gut
   rate = ALung * K_Lung_Intestine
7. _J6: amount of chemical in plasma <=> Rest of the body
   rate = APlasma * K_Plasma_Others
8. _J7: amount of chemical in plasma <=> Amount in red blood cells
   rate = APlasma * K_Plasma_RBC
9. _J8: amount of chemical in plasma <=> Amount in feces
   rate = APlasma * K_Plasma_Feces
10. _J9: amount of chemical in plasma <=> amount of chemical in liver
   rate = APlasma * K_Plasma_Liver
11. _J10: Amount in red blood cells <=> Amount in metallothionein
   rate = ARBC * K_RBC_Metallothionein
12. _J11: Amount in metallothionein <=> amount of chemical in kidney
   rate = AMetallothionein * K_Metallothionein_Kidney
13. _J12: Amount in metallothionein <=> Amount in urine
   rate = AMetallothionein * (1 - K_Metallothionein_Kidney)
14. _J13: amount of chemical in liver <=> amount of chemical in plasma
   rate = ALiver * K_Liver_Plasma
15. _J14: amount of chemical in liver <=> Amount in metallothionein
   rate = ALiver * K_Liver_Metallothionein
16. _J15: amount of chemical in liver <=> Amount in feces
   rate = ALiver * K_Liver_Feces
17. _J16: amount of chemical in kidney <=> amount of chemical in plasma
   rate = AKidney * K_Kidney_Plasma
18. _J17: amount of chemical in kidney <=> Amount in urine
   rate = AKidney * K_Kidney_Urine
19. _J18: Rest of the body <=> amount of chemical in plasma
   rate = AOthers * K_Others_Plasma

Rules and equations
- Metallothionein = VMetallothionein
- Liver = VLiver
- Kidney = VKidney
- Feces = VFeces
- Urine = VUrine
- Gut = VGut
- Lung = VLung
- Plasma = VPlasma
- RBC = VRBC
- Others = VOthers
- d(Age)/dt = 1 / 365
- BW = deltaBW * f_BW(Age, BWBirth)
- deltaBW = BWRef / f_BW(AgeRef, BWBirth)
- VMetallothionein = 1
- VLiver = VLiverc * BW
- VKidney = VKidneyc * BW
- VFeces = 1
- VUrine = 1
- VGut = VGutc * BW
- VLung = VLungc * BW
- VBlood = VBloodc * BW
- VPlasma = VBlood * (1 - HCT)
- VRBC = VBlood * HCT
- VOthers = BW * (1 - VLiverc - VKidneyc - VGutc - VLungc - VBloodc)
- K_Metallothionein_Kidney = f_Metallothionein_Kidney(Age, K_Metallothionein_Kidney_U30)
- K_Kidney_Urine = f_Kidney_Urine(Age, K_Kidney_Urine_U30, Increase_Cd_Urine)
- Uptake = AGut * Ka * Fabs + ALung * K_Inhalation_Uptake
- Uptake_Metallothionein = F_Uptake_Metallothionein * Uptake
- Gut_Plasma_NoLimit = (1 - F_Uptake_Metallothionein) * AGut * Ka * Fabs
- Gut_Plasma_Limit = AGut * Ka * Fabs + ALung * K_Lung_Intestine * Fabs - Max_Metallothionein * AGut * Ka * Fabs / Uptake
- Gut_Plasma = {Gut_Plasma_NoLimit if Uptake_Metallothionein < Max_Metallothionein; otherwise Gut_Plasma_Limit}
- Lung_Plasma_NoLimit = (1 - F_Uptake_Metallothionein) * ALung * K_Inhalation_Uptake
- Lung_Plasma_Limit = ALung * K_Inhalation_Uptake - Max_Metallothionein * ALung * K_Inhalation_Uptake / Uptake
- Lung_Plasma = {Lung_Plasma_NoLimit if Uptake_Metallothionein < Max_Metallothionein; otherwise Lung_Plasma_Limit}

Functions
- f_BW(Age, BW_birth) = BW_birth + 0.75182 * Age * 12 - 0.0202379 * (Age * 12)^2 + 0.000292168 * (Age * 12)^3 - 2.06762e-06 * (Age * 12)^4 + 8.469e-09 * (Age * 12)^5 - 2.18843e-11 * (Age * 12)^6 + 3.69978e-14 * (Age * 12)^7 - 4.09908e-17 * (Age * 12)^8 + 2.8748e-20 * (Age * 12)^9 - 1.15973e-23 * (Age * 12)^10 + 2.0526e-27 * (Age * 12)^11
- f_Metallothionein_Kidney(Age, K_Metallothionein_Kidney_U30) = {K_Metallothionein_Kidney_U30 if Age < 30; otherwise K_Metallothionein_Kidney_U30 - K_Metallothionein_Kidney_U30 / 3 * (Age - 30) / 50}
- f_Kidney_Urine(Age, K_Kidney_Urine_U30, Increase_Cd_Urine) = {K_Kidney_Urine_U30 if Age < 30; otherwise K_Kidney_Urine_U30 + Increase_Cd_Urine * (Age - 30)}

Parameters
Age (age) = 18 31557600*second; BWBirth (body weight at birth) = 3.93843 10^3 gram; AgeRef (current age of reference indvididual in simulation) = 0 31557600*second; BWRef (body weight of reference indvididual in simulation) = 3.93843 10^3 gram; VBloodc (Volume of blood as fraction of bodyweight) = 0.076 litre 10^3 gram^-1; HCT (Hematocrit) = 0.425 dimensionless; VLiverc (Volume of liver as fraction of bodyweight) = 0.025 litre 10^3 gram^-1; VKidneyc (Volume of kidney as fraction of bodyweight) = 0.004 litre 10^3 gram^-1; VGutc (Volume of gut as fraction of bodyweight) = 0.0182 litre 10^3 gram^-1; VLungc (Volume of lung as fraction of bodyweight) = 0.0068 litre 10^3 gram^-1; Fabs (Fraction absorbed in intestine) = 0.048 dimensionless; Ka (Transfer from intestine to total uptake) = 0.05 86400*second^-1
K_Inhalation_Uptake (Transfer from lung to total intake) = 0.05 86400*second^-1; K_Lung_Intestine (Rate of absorption from Lung to intestine) = 0.005 86400*second^-1; F_Uptake_Metallothionein (Fraction of uptake pool transferred to metallothionein) = 0.25 dimensionless; Max_Metallothionein (Maximal dose in metallothionein added daily) = 1 10^-6 gram 86400*second^-1; K_Plasma_Others (Transfer from plasma to the rest of the body) = 0.44 86400*second^-1; K_Others_Plasma (Transfer from rest of the body to plasma) = 0.00014 86400*second^-1; K_Plasma_Feces (Transfer from plasma to feces) = 0.27 86400*second^-1; K_Plasma_Liver (Transfer from plasma to liver) = 0.25 86400*second^-1; K_Liver_Plasma (Transfer from liver to plasma) = 3e-05 86400*second^-1; K_Liver_Metallothionein (Transfer from liver to metallothionein) = 0.00016 86400*second^-1; K_Liver_Feces (Transfer from liver to feces) = 5e-05 86400*second^-1; K_RBC_Metallothionein (Transfer from reb blood cells to metallothionein) = 0.012 86400*second^-1
K_Kidney_Plasma (Transfer from kidney to plasma) = 1e-05 86400*second^-1; Increase_Cd_Urine (Temporal factor increasing Cd elimination in urine) = 1.1e-06 86400*second^-1; K_Plasma_RBC (Transfer from plasma to red blood cells) = 0.04 86400*second^-1; K_Metallothionein_Kidney_U30 (Transfer from metallothionein to kidney (age < 30)) = 0.95 86400*second^-1; K_Kidney_Urine_U30 (Transfer from kidney to urine (age < 30)) = 0.00014 86400*second^-1

This is Cd_lifetime_BW_Gastellu (SBML model, repository fair-pbk/pbk-cd).

Organism: Mammalia